# zinc finger protein 326
KEGG ortholog K13204
Symbol: ZNF326

Functional classification
- KEGG Orthology (KO) > Brite Hierarchies > Protein families: genetic information processing > Transcription machinery
- KEGG Orthology (KO) > Brite Hierarchies > Protein families: genetic information processing > Spliceosome
- Transcription machinery > Eukaryotic type > RNA polymerase II system > Other transcription-related factors > DBIRD complex
- Spliceosome > Other splicing related proteins > Spliceosome associated proteins (SAPs) > RNA binding proteins (RBPs)

Genes in model organisms
- Homo sapiens (human): ZNF326
- Mus musculus (house mouse): Zfp326
- Rattus norvegicus (rat): Zfp326
- Danio rerio (zebrafish): znf326

References
- Lee JY et al. Characterization of a zinc finger protein ZAN75: nuclear localization signal, transcriptional activator activity, and expression during neuronal differentiation of P19 cells. DNA Cell Biol 19:227-34 (2000) PMID:10798446
